MNXR173968: (3Z)-phytochromobilin:ferredoxin oxidoreductase

Reaction: biliverdin IXalpha + Reduced-ferredoxins = Oxidized-ferredoxins + (3Z)-phytochromobilin
Not balanced or not checked.
Compounds:
- biliverdin IXalpha (MNXM416; chebi:57991), C33H32N4O6, charge -2, SMILES C=CC1=C(C)/C(=C/C2=N/C(=C\C3=C(CCC(=O)[O-])C(C)=C(/C=C4\NC(=O)C(C)=C4C=C)N3)C(CCC(=O)[O-])=C2C)NC1=O
- Reduced-ferredoxins (MNXM681091; seedM:cpd28082), Fe2S2*8, charge 5, SMILES [*][*][Fe+2]1([*][*])S[Fe+3]([*][*])([*][*])S1
- Oxidized-ferredoxins (MNXM588581; seedM:cpd27757), Fe2S2*8, charge 6, SMILES [*][*][Fe+3]1([*][*])S[Fe+3]([*][*])([*][*])S1
- (3Z)-phytochromobilin (MNXM733867; chebi:57439), C33H34N4O6, charge -2, SMILES C=CC1=C(C)/C(=C/C2=N/C(=C\C3=C(CCC(=O)[O-])C(C)=C(/C=C4\NC(=O)[C@H](C)\C4=C\C)N3)C(CCC(=O)[O-])=C2C)NC1=O
EC numbers: 1.3.7.4 (phytochromobilin:ferredoxin oxidoreductase)

The same reaction in each source database:
- ModelSEED rxn17229 ((3Z)-phytochromobilin:ferredoxin oxidoreductase; 1.3.7.4-RXN.c; HY2; PphiB synthase; phytochromobilin synthase; phytochromobilin:ferredoxin oxidoreductase): (3Z)-Phytochromobilin + Oxidized-ferredoxins = 2 H+ + Biliverdin + Reduced-ferredoxins
